Organism: Homo sapiens

Regulation collected from pathway and interaction resources:
- FOXP3 (Forkhead box protein P3) regulates transcription of [this gene product] [HTRIdb; PMID 20554955]
- Binding partners, no direction known: CHN1 [HuRI, IntAct; PMID 25416956, 31515488, 32296183]

Intercellular roles and location: intracellular

Target: HEMK1
Identifier: Q9Y5R4
Protein name: MTRF1L release factor glutamine methyltransferase